GAB1
Organism: Homo sapiens

Complexes listed under this subunit:
- SHC3-GAB1 complex: GAB1, SHC3 [CORUM, Compleat; PMID 15940252]